CAND1 (cullin associated and neddylation dissociated 1)
Homo sapiens, CollecTRI2

Regulator class: candidate transcription cofactor
Content: signed links from curated resources and from text mining of abstracts (ExTRI2); counts in brackets are statements of an increase or a decrease

Activated targets (8):
- AVP (arginine vasopressin): ExTRI2 (2 up, 0 down); PMID 29367474
- DCTN6 (dynactin subunit 6): ExTRI2 (3 up, 0 down); PMID 23328082
- IL31RA (interleukin 31 receptor A): ExTRI2; PMID 23540687, 21778237
- KITLG (KIT ligand): ExTRI2; PMID 37028429
- SLC12A1 (solute carrier family 12 member 1): ExTRI2; PMID 36727946
- CA9 (carbonic anhydrase 9): ExTRI2 (2 up, 0 down); PMID 28388044, 23181366
- KEAP1 (kelch like ECH associated protein 1): ExTRI2; PMID 26219975
- PLK4 (polo like kinase 4): ExTRI2; PMID 23019411

Repressed targets (7):
- ACAA2 (acetyl-CoA acyltransferase 2): ExTRI2 (0 up, 2 down); PMID 37528093
- CACUL1 (CDK2 associated cullin domain 1): ExTRI2; PMID 21249194, 37427415
- CDKN1A (cyclin dependent kinase inhibitor 1A): ExTRI2; PMID 32059441
- CUL4A (cullin 4A): ExTRI2; PMID 16713579
- ESR1 (estrogen receptor 1): ExTRI2; PMID 36516775
- NFE2L2 (NFE2 like bZIP transcription factor 2): ExTRI2; PMID 16449638
- RPL34 (ribosomal protein L34): ExTRI2; PMID 37427415

Targets with no sign in the literature, given a positive sign by the database's default rules (6):
- CAND2 (cullin associated and neddylation dissociated 2 (putative)): ExTRI2; PMID 10441524
- CUL1 (cullin 1): ExTRI2; PMID 23535663
- FUBP1 (far upstream element binding protein 1): ExTRI2; PMID 29499133
- LNPK (lunapark, ER junction formation factor): ExTRI2; PMID 31511573
- SKP2 (S-phase kinase associated protein 2): ExTRI2; PMID 23328082
- TP53 (tumor protein p53): ExTRI2; PMID 28715492
